MET receptor recycling

Organism: Homo sapiens
Source: Reactome R-HSA-8875656

Activated MET receptor is subject to recycling from the plasma membrane through the endosomal compartment and back to the plasma membrane (Peschard et al. 2001, Hammond et al. 2001, Petrelli et al. 2002). In the recycling process, activated MET receptor is endocytosed, and the GGA3 protein directs it, via a largely unknown mechanism, through the RAB4 positive endosomal compartments back to the plasma membrane (Parachoniak et al. 2011). Endosomal signaling by MET during the recycling process appears to play an important role in sustained activation of ERK1/ERK2 (MAPK3/MAPK1) and STAT3 downstream of MET (Kermorgant and Parker 2008).
References, PMID: 21664574, 11420688, 18779368, 11894096, 11741535

Part of: Signaling by MET

Steps in order:

1. GGA3 associates with activated MET receptor
Inputs: GGA3 [early endosome membrane] + ARF6:GTP [recycling endosome membrane] + HGF:p-4Y-MET:p-5Y-GAB1, HGF:p-4Y-MET:GRB2-1:p-5Y-GAB1:CRK,CRKL [plasma membrane]
Outputs: HGF:p-4Y-MET:p-5Y-GAB1, HGF:p-4Y-MET:GRB2-1:p-5Y-GAB1:CRK,CRKL:GGA3:ARF6:GTP [recycling endosome membrane]
GGA3 associates with the activated MET receptor through the CRK adapter and the ARF6:GTP complex and co-localizes with the MET receptor at early endosome membranes. The mechanistic details of GGA3 recruitment to MET have not been elucidated. GGA3 promotes recycling of the activated MET receptor through a RAB4-positive endosomal compartment (Parachoniak et al. 2011).
Where:
  ARF6:GTP = complex of GTP, ARF6
  HGF:p-4Y-MET:p-5Y-GAB1, HGF:p-4Y-MET:GRB2-1:p-5Y-GAB1:CRK,CRKL = complex of HGF:p-4Y-MET:p-5Y-GAB1, HGF:p-4Y-MET:GRB2-1:p-5Y-GAB1, CRK, CRKL
  HGF:p-4Y-MET:p-5Y-GAB1, HGF:p-4Y-MET:GRB2-1:p-5Y-GAB1 = any of HGF:p-4Y-MET dimer:GRB2-1:p-5Y-GAB1, HGF:p-4Y-MET dimer:p-5Y-GAB1
  HGF:p-4Y-MET dimer:GRB2-1:p-5Y-GAB1 = complex of GRB2-1, HGF:p-4Y-MET dimer, p-5Y-GAB1
  HGF:p-4Y-MET dimer = complex of 2 HGF dimer:p-4Y-MET
  HGF dimer:p-4Y-MET = complex of p-4Y-MET {O4'-phospho-L-tyrosine at 1234, O4'-phospho-L-tyrosine at 1235, O4'-phospho-L-tyrosine at 1349, O4'-phospho-L-tyrosine at 1356}, HGF dimer
  HGF dimer = complex of HGF(495-728), HGF(32-494)
  p-5Y-GAB1: with O4'-phospho-L-tyrosine at 627, O4'-phospho-L-tyrosine at 659, O4'-phospho-L-tyrosine at 447, O4'-phospho-L-tyrosine at 472, O4'-phospho-L-tyrosine at 589
  HGF:p-4Y-MET dimer:p-5Y-GAB1 = complex of HGF:p-4Y-MET dimer, p-5Y-GAB1
  CRK, CRKL = any of crkL, CRK
  HGF:p-4Y-MET:p-5Y-GAB1, HGF:p-4Y-MET:GRB2-1:p-5Y-GAB1:CRK,CRKL:GGA3:ARF6:GTP = complex of ARF6:GTP, HGF:p-4Y-MET:p-5Y-GAB1, HGF:p-4Y-MET:GRB2-1:p-5Y-GAB1:CRK,CRKL, GGA3
References, PMID: 21664574
Follows, from another pathway: GAB1 recruits CRK,CRKL to MET (in MET activates RAP1 and RAC1)
Followed by: step 2

2. RAB4:GTP promotes recycling of activated MET receptor to the plasma membrane
Inputs: HGF:p-4Y-MET:p-5Y-GAB1, HGF:p-4Y-MET:GRB2-1:p-5Y-GAB1:CRK,CRKL:GGA3:ARF6:GTP [recycling endosome membrane]
Outputs: HGF:p-4Y-MET dimer [plasma membrane]
Positive regulators: GGC-RAB4:GTP [recycling endosome membrane]
RAB4 is needed for recycling of the activated MET receptor complex (Parachoniak et al. 2011).
Where:
  GGC-RAB4:GTP = complex of GTP, GGC-RAB4
  GGC-RAB4 = any of GGC-RAB4A, GGC-RAB4B
  GGC-RAB4A: with S-geranylgeranyl-L-cysteine at 216, S-geranylgeranyl-L-cysteine at 218
  GGC-RAB4B: with S-geranylgeranyl-L-cysteine at 211, S-geranylgeranyl-L-cysteine at 213
References, PMID: 21664574

Genes (10): ARF6, CRK, CRKL, GAB1, GGA3, GRB2, HGF, MET, RAB4A, RAB4B